Type: synthetic organic

Targets:
- AKT serine/threonine kinase 1 [AKT1] (inhibitor, inhibition; pKd 7.1; human; PMID 22037378)
- AKT serine/threonine kinase 1 [AKT1] (inhibitor, inhibition; pKi 8.0; human; PMID 15956255)
- large tumor suppressor kinase 1 [LATS1] (inhibitor, inhibition; pKd 6.0; human; PMID 22037378)
- large tumor suppressor kinase 2 [LATS2] (inhibitor, inhibition; pKd 6.2; human; PMID 22037378)

Ligand: A-674563